Possible Homo sapiens genes, matched automatically to the figure's text: LRP5, CTNNB1, HDAC1, BMP2

Caption: Wnt signaling pathway influences differentiation of WJ-MSCs
Paper: The Molecular Regulatory Mechanism in Multipotency and Differentiation of Wharton’s Jelly Stem Cells. Li Ma, et al. Int J Mol Sci. 2023 Aug;24(16). PMC10454700, F3
Pathway figure: Molecular Regulatory Mechanism in Multipotency and Differentiation of Wharton’s Jelly Stem Cells
